ABI3BP (ABI family, member 3 (NESH) binding protein)
Signalling relations curated in SPIKE. Organism: Homo sapiens.

- Interacts with: ABI3 (IP) [PMID 16189514]; GRB2 (Y2H) [PMID 20936779]